SWM2 (SGD:S000005287)
GO-CAM causal activity model. Organism: Saccharomyces cerevisiae S288C.

Annotated activities:
- SWM2 acts in 7-methylguanosine cap hypermethylation [PMID 20621096]
- SWM2 has no recorded molecular function [GO_REF:0000015]
- SWM2 acts in tRNA processing [PMID 27348091]
Other statements:
- SWM2 (located in nucleolus) [PMID 14562095]